Regulator: CREM (cAMP responsive element modulator)
Organism: Homo sapiens
Source: CollecTRI2
Regulator class: DNA-binding transcription factor
Content: signed links from curated resources and from text mining of abstracts (ExTRI2); counts in brackets are statements of an increase or a decrease

Activated targets (27):
- ACE (angiotensin I converting enzyme): ExTRI2, TRRUST (4 up, 0 down); PMID 8901568, 7642572, 9545342
- ATP1A4 (ATPase Na+/K+ transporting subunit alpha 4): ExTRI2; PMID 16894555
- CXCL10 (C-X-C motif chemokine ligand 10): ExTRI2; PMID 23707530
- CYP1A1 (cytochrome P450 family 1 subfamily A member 1): ExTRI2 (2 up, 0 down); PMID 18700132
- DAB1 (DAB adaptor protein 1): ExTRI2; PMID 18786638
- DBH (dopamine beta-hydroxylase): ExTRI2, TFactS; PMID 9341190
- DIO2 (iodothyronine deiodinase 2): ExTRI2; PMID 17446180
- FOXE1 (forkhead box E1): ExTRI2; PMID 30652527
- GREB1 (growth regulating estrogen receptor binding 1): ExTRI2; PMID 37516458
- IFNB1 (interferon beta 1): ExTRI2; PMID 23707530
- IL17A (interleukin 17A): ExTRI2; PMID 27680869, 34448385
- IL21 (interleukin 21): ExTRI2; PMID 28066428, 34448385
- KCNA5 (potassium voltage-gated channel subfamily A member 5): ExTRI2; PMID 8253777
- MIR449A (microRNA 449a): ExTRI2; PMID 22570483
- MTG1 (mitochondrial ribosome associated GTPase 1): ExTRI2; PMID 7642572
- ODF1 (outer dense fiber of sperm tails 1): ExTRI2; PMID 8114765
- PGK2 (phosphoglycerate kinase 2): ExTRI2; PMID 17875925
- PRM1 (protamine 1): ExTRI2; PMID 34979062, 19910458, 21383078
- PRM2 (protamine 2): ExTRI2, TFactS; PMID 34979062, 19910458, 21383078
- PTGS2 (prostaglandin-endoperoxide synthase 2): ExTRI2; PMID 16399783, 9844102
- SIRT2 (sirtuin 2): ExTRI2; PMID 35523941
- SLC2A4 (solute carrier family 2 member 4): ExTRI2 (3 up, 0 down); PMID 27653033, 30897323
- SPAM1 (sperm adhesion molecule 1): ExTRI2 (2 up, 0 down); PMID 10423292
- STAR (steroidogenic acute regulatory protein): ExTRI2, TRRUST, TFactS, NTNU Curated; PMID 19150388, 22253417, 17065415, 12790807, 34535743, 15550512
- TESK1 (testis associated actin remodelling kinase 1): ExTRI2; PMID 9469938
- TNP1 (transition protein 1): ExTRI2; PMID 19910458, 34979062, 21383078
- TNP2 (transition protein 2): ExTRI2; PMID 34979062, 19910458

Repressed targets (76):
- AANAT (aralkylamine N-acetyltransferase): ExTRI2, GEREDB (1 up, 10 down); PMID 20849936, 17082254, 10355290, 16217122, 10419546, 10762326, 10212292, 11442772 and 4 more
- ABCC8 (ATP binding cassette subfamily C member 8): ExTRI2, NTNU Curated (0 up, 2 down); PMID 22509362
- ADRB1 (adrenoceptor beta 1): ExTRI2, NTNU Curated (1 up, 5 down); PMID 8764572, 9758159
- AGTR1 (angiotensin II receptor type 1): ExTRI2; PMID 11108142
- ATF3 (activating transcription factor 3): ExTRI2 (0 up, 2 down); PMID 21998402
- BCL2 (BCL2 apoptosis regulator): ExTRI2, GEREDB (0 up, 5 down); PMID 12791704, 12805292, 17332439
- BCL2A1 (BCL2 related protein A1): ExTRI2; PMID 18180303
- BGLAP (bone gamma-carboxyglutamate protein): ExTRI2 (1 up, 1 down); PMID 18460422
- BRD2 (bromodomain containing 2): ExTRI2; PMID 15782814
- CARTPT (CART prepropeptide): ExTRI2; PMID 21738744
- CCL3 (C-C motif chemokine ligand 3): ExTRI2 (0 up, 2 down); PMID 22586041, 11404394
- CCL4 (C-C motif chemokine ligand 4): ExTRI2, TRRUST, CytReg (2 up, 5 down); PMID 16443828, 11404394
- CCNA2 (cyclin A2): ExTRI2, TRRUST, GEREDB, NTNU Curated, DoRothEA_A (0 up, 9 down); PMID 9280058, 15024072, 15752744, 7760825
- CCND1 (cyclin D1): ExTRI2, TFactS, NTNU Curated (0 up, 4 down); PMID 17185632, 22488648
- CCND2 (cyclin D2): ExTRI2; PMID 16625003
- CD247 (CD247 molecule): ExTRI2, HTRI, TRRUST, DoRothEA_A (0 up, 2 down); PMID 16237091
- CD86 (CD86 molecule): ExTRI2, NTNU Curated (0 up, 2 down); PMID 19299714
- CD8B (CD8 subunit beta): NTNU Curated (0 up, 2 down); PMID 24047902, 24297179
- CDK4 (cyclin dependent kinase 4): ExTRI2; PMID 27822872
- CHGA (chromogranin A): NTNU Curated; PMID 17340624
- CRABP2 (cellular retinoic acid binding protein 2): GEREDB; PMID 20228061
- CREB1 (cAMP responsive element binding protein 1): ExTRI2, TRRUST, NTNU Curated (0 up, 15 down); PMID 11988318, 18784739, 9806361, 21738744, 27822872, 11108142, 7961842, 18460422
- CREM (cAMP responsive element modulator): NTNU Curated (0 up, 2 down); PMID 8592516, 8943074
- CRH (corticotropin releasing hormone): ExTRI2, NTNU Curated (0 up, 15 down); PMID 15843609, 16451219, 19543827, 21871477
- CSF2 (colony stimulating factor 2): ExTRI2, CytReg, GEREDB (3 up, 2 down); PMID 9545284
- CYP17A1 (cytochrome P450 family 17 subfamily A member 1): ExTRI2 (0 up, 2 down); PMID 21883931
- CYP19A1 (cytochrome P450 family 19 subfamily A member 1): ExTRI2, GEREDB (0 up, 6 down); PMID 14656211, 16946004
- CYP51A1 (cytochrome P450 family 51 subfamily A member 1): ExTRI2, GEREDB (2 up, 2 down); PMID 18775413, 10551787, 16123160
- DUSP1 (dual specificity phosphatase 1): ExTRI2, TRRUST, DoRothEA_A (1 up, 7 down); PMID 21325296, 17082254
- DUSP4 (dual specificity phosphatase 4): ExTRI2, TRRUST (0 up, 2 down); PMID 21325296
- FASLG (Fas ligand): ExTRI2, TRRUST, NTNU Curated (0 up, 2 down); PMID 11754361
- FOS (Fos proto-oncogene, AP-1 transcription factor subunit): ExTRI2, TRRUST, DoRothEA_A (1 up, 11 down); PMID 21757709, 17185632, 22560675, 11969286, 15322221, 1647033, 9517483, 9395245 and 4 more
- FSHB (follicle stimulating hormone subunit beta): ExTRI2, GEREDB, NTNU Curated (0 up, 6 down); PMID 20008557, 21659477, 26835742
- FSHR (follicle stimulating hormone receptor): ExTRI2, NTNU Curated (0 up, 4 down); PMID 7479863, 11223181
- G6PD (glucose-6-phosphate dehydrogenase): TRRUST; PMID 17273168
- GSTP1 (glutathione S-transferase pi 1): ExTRI2, GEREDB (0 up, 2 down); PMID 20063885
- HAND2 (heart and neural crest derivatives expressed 2): ExTRI2; PMID 26459392
- HPGDS (hematopoietic prostaglandin D synthase): ExTRI2; PMID 20063885
- IFNG (interferon gamma): ExTRI2, CytReg (3 up, 1 down); PMID 9545284, 11404394
- IL13 (interleukin 13): ExTRI2; PMID 26459392, 34448385
- IL2 (interleukin 2): ExTRI2, HTRI, TRRUST, TFactS, GOA, SIGNOR, CytReg, NTNU Curated, DoRothEA_A (11 up, 38 down); PMID 12626549, 15841182, 12370343, 9545284, 21976679, 8622971, 10586058, 15322221 and 18 more
- IL4 (interleukin 4): ExTRI2, CytReg (2 up, 1 down); PMID 9545284, 26459392, 34448385
- INHA (inhibin subunit alpha): ExTRI2 (0 up, 7 down); PMID 9626654, 16269517, 16946004
- INS (insulin): ExTRI2, GEREDB, NTNU Curated (1 up, 5 down); PMID 10409662, 9918792, 11016452, 14534319, 24672804
- JUN (Jun proto-oncogene, AP-1 transcription factor subunit): ExTRI2, TFactS, GEREDB (0 up, 3 down); PMID 9517483, 1429597
- MC2R (melanocortin 2 receptor): ExTRI2, TRRUST (2 up, 1 down); PMID 17712720
- MIR375 (microRNA 375): ExTRI2; PMID 7209189, 35377267
- NFATC1 (nuclear factor of activated T cells 1): ExTRI2, NTNU Curated (0 up, 2 down); PMID 21262800
- NGF (nerve growth factor): GEREDB; PMID 17059558
- NOTCH1 (notch receptor 1): NTNU Curated; PMID 23124208
- NR4A2 (nuclear receptor subfamily 4 group A member 2): ExTRI2; PMID 24086717
- PARPBP (PARP1 binding protein): ExTRI2 (0 up, 2 down); PMID 14656211
- PDE3A (phosphodiesterase 3A): ExTRI2, GEREDB (0 up, 2 down); PMID 16186489
- PDP1 (pyruvate dehydrogenase phosphatase catalytic subunit 1): ExTRI2; PMID 30150402
- PDP2 (pyruvate dehydrogenase phosphatase catalytic subunit 2): ExTRI2 (0 up, 2 down); PMID 30150402
- PDYN (prodynorphin): ExTRI2; PMID 21738744
- PENK (proenkephalin): ExTRI2; PMID 10636469
- PER1 (period circadian regulator 1): NTNU Curated (0 up, 2 down); PMID 23443664
- POMC (proopiomelanocortin): ExTRI2 (0 up, 2 down); PMID 10580843, 9280058
- PRL (prolactin): NTNU Curated; PMID 8994192
- RAB27A (RAB27A, member RAS oncogene family): ExTRI2; PMID 16498408
- RAB3A (RAB3A, member RAS oncogene family): ExTRI2; PMID 16498408
- RPH3AL (rabphilin 3A like (without C2 domains)): ExTRI2; PMID 16498408
- SIK1 (salt inducible kinase 1): ExTRI2; PMID 25384047
- SLC38A3 (solute carrier family 38 member 3): ExTRI2 (0 up, 2 down); PMID 8943074, 9597751, 9238850
- SLC5A5 (solute carrier family 5 member 5): ExTRI2, TRRUST, GEREDB (1 up, 3 down); PMID 18202121, 22510021
- SST (somatostatin): ExTRI2, TFactS; PMID 8722705, 1352292
- SYK (spleen associated tyrosine kinase): ExTRI2, NTNU Curated (0 up, 3 down); PMID 21953500, 22560675
- TAC1 (tachykinin precursor 1): ExTRI2, TFactS (1 up, 1 down); PMID 18316470
- TH (tyrosine hydroxylase): ExTRI2, TRRUST, TFactS, GEREDB (3 up, 3 down); PMID 11108136, 8810303, 10660577, 20367754, 11438978
- TNF (tumor necrosis factor): ExTRI2, CytReg, GEREDB, NTNU Curated (3 up, 8 down); PMID 9545284, 17579082, 20018859, 22586041
- TNFSF11 (TNF superfamily member 11): ExTRI2; PMID 15744818
- TPM1 (tropomyosin 1): ExTRI2, NTNU Curated; PMID 21976679, 19103994
- TSHR (thyroid stimulating hormone receptor): ExTRI2, NTNU Curated (0 up, 2 down); PMID 7568187
- VDR (vitamin D receptor): ExTRI2, NTNU Curated (1 up, 2 down); PMID 12198242
- VEGFA (vascular endothelial growth factor A): ExTRI2; PMID 25381014

Targets with no sign in the literature, given a positive sign by the database's default rules (39):
- ACOT7 (acyl-CoA thioesterase 7): TRRUST; PMID 16687568
- ACR (acrosin): TRRUST; PMID 11500964
- BDNF (brain derived neurotrophic factor): ExTRI2; PMID 35418836, 21867753
- BMAL1 (basic helix-loop-helix ARNT like 1): ExTRI2; PMID 23443664
- BRCA1 (BRCA1 DNA repair associated): ExTRI2; PMID 37516458
- CCNA1 (cyclin A1): TRRUST, TFactS; PMID 7760825
- CEBPB (CCAAT enhancer binding protein beta): ExTRI2; PMID 14593102
- COL1A1 (collagen type I alpha 1 chain): ExTRI2; PMID 18460422
- CREB3L4 (cAMP responsive element binding protein 3 like 4): ExTRI2; PMID 16595651, 15938716
- CRY1 (cryptochrome circadian regulator 1): ExTRI2; PMID 23443664
- ETV3 (ETS variant transcription factor 3): TFactS, NTNU Curated; PMID 14754893
- FDFT1 (farnesyl-diphosphate farnesyltransferase 1): ExTRI2; PMID 18775413, 10551787
- GDNF (glial cell derived neurotrophic factor): ExTRI2; PMID 18460422
- GJD2 (gap junction protein delta 2): NTNU Curated; PMID 18073214
- GPD2 (glycerol-3-phosphate dehydrogenase 2): TFactS
- GPX4 (glutathione peroxidase 4): TRRUST, TFactS, GEREDB; PMID 15225122
- HK2 (hexokinase 2): TFactS
- HMGCR (3-hydroxy-3-methylglutaryl-CoA reductase): ExTRI2; PMID 18775413
- ICAM1 (intercellular adhesion molecule 1): TFactS
- IL5RA (interleukin 5 receptor subunit alpha): ExTRI2, TRRUST, TFactS; PMID 9742933
- KCND2 (potassium voltage-gated channel subfamily D member 2): ExTRI2; PMID 33191843
- KCND3 (potassium voltage-gated channel subfamily D member 3): ExTRI2; PMID 33191843
- KCNH2 (potassium voltage-gated channel subfamily H member 2): ExTRI2; PMID 33191843
- KCNJ3 (potassium inwardly rectifying channel subfamily J member 3): ExTRI2; PMID 33191843
- LDHC (lactate dehydrogenase C): TRRUST, TFactS; PMID 9510963
- LPL (lipoprotein lipase): ExTRI2; PMID 8663337
- MS4A1 (membrane spanning 4-domains A1): ExTRI2; PMID 32482755
- NOS2 (nitric oxide synthase 2): TFactS
- NR3C1 (nuclear receptor subfamily 3 group C member 1): ExTRI2, GEREDB; PMID 9259052
- PCK1 (phosphoenolpyruvate carboxykinase 1): TFactS
- PLAT (plasminogen activator, tissue type): TRRUST, TFactS; PMID 9851700
- PLN (phospholamban): ExTRI2; PMID 12554693
- PPP1CC (protein phosphatase 1 catalytic subunit gamma): ExTRI2; PMID 12554693
- SERPINF1 (serpin family F member 1): ExTRI2; PMID 36980858
- TAF4 (TATA-box binding protein associated factor 4): TRRUST; PMID 10409662
- TBP (TATA-box binding protein): TRRUST, TFactS; PMID 10409662
- THOP1 (thimet oligopeptidase 1): ExTRI2, GEREDB; PMID 12911328
- TRH (thyrotropin releasing hormone): ExTRI2; PMID 23000398
- ZAP70 (zeta chain of T cell receptor associated protein kinase 70): TRRUST; PMID 16237091
